Tumor suppressor and promoting effects of the TGFB pathway
E3 Ubiquitin Ligases: Key Regulators of TGFβ Signaling in Cancer Progression. Abhishek Sinha, et al. Int J Mol Sci. 2021 Jan;22(2):476. PMC7825147, Figure 2

Tumor suppressor and promoting effects of the TGFβ pathway. TGFβ exerts its anti-tumor and tumor promoting effects by regulating the expression of various target genes. These functions are performed by various means shown with arrows. The genes whose expression are enhanced by TGFβ are shown in green, whereas the genes whose expression are suppressed by TGFβ are marked in red.

Candidate Homo sapiens genes, from OCR of the figure and alias matching: MT-CO2, EGFR, RAD17, ATM, ANGPTL4, ID3, ID1, ID2, BAX, XIAP, APC
